# Norgestrel
KEGG compound C08153
Also called: (+/-)-Norgestrel

Properties:
  Formula: C21H28O2
  Exact mass: 312.2089
  Mol weight: 312.44

Classification:
  Lipids > ST  Sterol lipids > ST02 Steroids > ST0203 C21 steroids (gluco/mineralocorticoids, progestogins) and derivatives

Comment:
  Relative configuration
  (-)-Norgestrel
  Same as: D00954

Cross-references:
  CAS: 6533-00-2
  PubChem: 10353
  ChEBI: 7630
  LIPIDMAPS: LMST02030119
  PDB-CCD: NOG[PDBj]
  J-GLOBAL: J369.045H J448.987J
